DAG1 glycosylations

Organism: Homo sapiens
Source: Reactome R-HSA-8931838; GO: protein O-linked glycosylation (GO:0006493)

Dystroglycan, encoded by the gene DAG1, can be cleaved into two proteins, alpha-DAG1 (chain 30-653) and beta-DAG1 (chain 654-895). Alpha-dystroglycan (here designated as DAG1(30-653)) is a cell surface protein that plays an important role in the assembly of the extracellular matrix in muscle, brain, and peripheral nerves by linking the basal lamina to cytoskeletal proteins. Alpha-DAG1(30-653) binds with high affinity to the extracellular matrix component laminin, and the intracellular domain of beta-DAG1(654-895) binds to the cytoskeletal protein dystrophin. Glycosylation is essential for DAG1(30-653) function (Endo 2014). DAG1(30-653) is the best characterized O-mannosylated mammalian protein. O-mannose glycans are initiated on DAG1 by the covalent attachment of mannose to serine and threonine residues via an alpha-linkage. Extended O-mannose glycans divide into three categories based on known GlcNAc residue extensions of the initiating mannose (cores M1−M3) (Praissman & Wells 2014; Endo, 2019). The biosynthesis of the three categories are described here. We arbitrarily chose Thr-423, -481 and -367 for these modifications (see Tran et al., 2012 for justification). The M1, M2, and M3 reactions, that run in parallel in the cell, are listed here in a single linear order with their intermediates for display purposes.
Defects in the biosynthesis of O-mannose glycans can result in protein hypoglycosylation, compromising tissue structure and robustness. These hypoglycosylation defects are implicated in interaction-based pathologies, including congenital muscular dystrophies (CMDs) and cancers (Sparks 2012, Wells 2013, Live et al. 2013).
References, PMID: 23329833, 23776380, 22549772, 24786756, 30643095, 24318691, 25381372

Part of: O-linked glycosylation
Sub-pathways:
- DAG1 core M1 glycosylations
- DAG1 core M3 glycosylations
- Matriglycan biosynthesis on DAG1
- DAG1 core M2 glycosylations

Genes (sub-pathways included) (18): B3GALNT2, B4GAT1, CHST10, CRPPA, DAG1, FKRP, FKTN, LARGE1, LARGE2, MGAT5B, POMGNT1, POMGNT2, POMK, POMT1, POMT2, RXYLT1, SLC35A1, SLC35A4